MNXR173399: R06012

Reaction: a ganglioside GA2 (d18:1(4E)) + N-acetyl-alpha-neuraminate = GM2 + H2O
Not balanced or not checked.
Compounds:
- a ganglioside GA2 (d18:1(4E)) (MNXM1104129; chebi:27731), C39H69N2O18*, charge 0, SMILES [*]C(=O)N[C@@H](CO[C@@H]1O[C@H](CO)[C@@H](O[C@@H]2O[C@H](CO)[C@H](O[C@@H]3O[C@H](CO)[C@H](O)[C@H](O)[C@H]3NC(C)=O)[C@H](O)[C@H]2O)[C@H](O)[C@H]1O)[C@H](O)/C=C/CCCCCCCCCCCCC
- N-acetyl-alpha-neuraminate (MNXM1106048; chebi:58770), C11H18NO9, charge -1, SMILES CC(=O)N[C@H]1[C@H]([C@H](O)[C@H](O)CO)O[C@@](O)(C(=O)[O-])C[C@@H]1O
- GM2 (MNXM727115; seedM:cpd02996), C50H85N3O26*, charge -1, SMILES [*]C(=O)N[C@@H](CO[C@@H]1O[C@H](CO)[C@@H](O[C@@H]2O[C@H](CO)[C@H](O[C@@H]3O[C@H](CO)[C@H](O)[C@H](O)[C@H]3NC(C)=O)[C@H](O[C@]3(C(=O)[O-])C[C@H](O)[C@@H](NC(C)=O)[C@H]([C@H](O)[C@H](O)CO)O3)[C@H]2O)[C@H](O)[C@H]1O)[C@H](O)/C=C/CCCCCCCCCCCCC
- H2O (WATER; mnx:WATER), H2O, charge 0, SMILES [H]O[H]
EC numbers: 3.2.1.18 (exo-alpha-sialidase)

The same reaction in each source database:
- ModelSEED rxn15485 (R06012): H2O + GM2 = GA2 + N-Acetyl-alpha-neuraminate
